Organism: Saccharomyces cerevisiae S288C
Source: Saccharomyces Genome Database

Targets (1):
- YLR162W, uncharacterized protein: microarray RNA expression level

Regulator: WAR1
Regulator gene: YML076C, War1p
